# Dcd-Th-Slc18a2 complex
Organism: Rattus norvegicus
Source: CORUM 5.0

Subunits:
1. Ddc
2. Slc18a2
3. Th